Relations of Homo sapiens NEK6 in Comparative Toxicogenomics Database, through Pathway Commons
Pathway Commons computed the links between genes from records about chemicals. Many just mean that two genes share a chemical or a treatment in the cited papers.

NEK6 has its expression controlled by NOG [PMID 27188386]; PIK3CA [PMID 20453058]; PPARA [PMID 19710929]; TGFB1 [PMID 30165855].
NEK6 is affected by (-)-epigallocatechin 3-gallate [PMID 22079256]; 17beta-estradiol [PMID 30165855]; 4,4'-sulfonyldiphenol [PMID 31601247]; 5-fluorouracil [PMID 17039268]; 8-Br-cAMP [PMID 22079614]; Aflatoxin B2 alpha [PMID 30157460]; Aroclor 1254 [PMID 16934159]; Copper [PMID 20971185]; Zinc deficiency [PMID 18593933]; acrolein [PMID 32699268]; acrylamide [PMID 32763439]; aflatoxin B1 [PMID 27153756, 30157460]; alpha-pinene [PMID 32699268]; aristolochic acid A [PMID 33212167]; benzo[a]pyrene [PMID 19770486, 20064835, 27901495, 30157460]; benzo[a]pyrene diol epoxide I [PMID 19150397]; bisphenol A [PMID 25181051, 29275510, 30903817, 31601247]; caffeine [PMID 35688186]; carbamazepine [PMID 25979313]; cobalt dichloride [PMID 19320972, 24386269]; cyclosporin A [PMID 20106945, 25562108]; dorsomorphin [PMID 27188386]; doxorubicin [PMID 29803840]; lead(0) [PMID 28903495]; methyl methanesulfonate [PMID 23649840].
NEK6 is affected by methylmercury chloride [PMID 28001369]; nickel atom [PMID 25583101]; ozone [PMID 32699268]; phenylmercury acetate [PMID 26272509, 27188386]; pirinixic acid [PMID 19710929]; potassium chromate [PMID 22079256]; protein kinase inhibitor [PMID 28003376]; silicon dioxide [PMID 25895662]; sodium arsenite [PMID 12016162, 29361514, 32844245, 34032870]; sunitinib [PMID 31533062]; temozolomide [PMID 31758290]; tunicamycin [PMID 22378314]; urethane [PMID 28818685]; valproic acid [PMID 17292431, 23179753, 25979313, 29154799]; volatile organic compound [PMID 32699268].